1,6-anhydro-N-acetylmuramate degradation in Salinibacter ruber (strain DSM 13855 / M31)

Class: Amino-sugar metabolism

Member: Anhydro-N-acetylmuramic acid kinase, gene anmK (SRU_2425), UniProt Q2RZV7, EC 2.7.1.170
  1,6-anhydro-N-acetyl-beta-muramate + ATP + H2O = N-acetyl-D-muramate 6-phosphate + ADP + H(+) [RHEA:24952]
  Evidence for the pathway: by sequence model
